A compound

Properties
  Formula: C19H16N2
  Exact mass: 272.1313
  Mol weight: 272.34

Classification
  Phytochemical compounds > Alkaloids > Alkaloids derived from tryptophan and anthranilic acid > Indole alkaloids
  Natural toxins > Phytotoxins > Alkaloids > Indole alkaloids

The compound described above: Sempervirine
KEGG compound C09240

Cross-references
  CAS: 6882-99-1
  PubChem: 11431
  KNApSAcK: C00001768
  NIKKAJI: J9.849C
